Pathway: riboflavin biosynthesis
Organism: Histophilus somni (strain 129Pt) (Haemophilus somnus)

Class: Cofactor biosynthesis

Sub-pathway: 2-hydroxy-3-oxobutyl phosphate from D-ribulose 5-phosphate
Step 1 of 1: 3,4-dihydroxy-2-butanone 4-phosphate synthase, gene ribB (HS_0089), UniProt Q0I132, EC 4.1.99.12
  D-ribulose 5-phosphate = (2S)-2-hydroxy-3-oxobutyl phosphate + formate + H(+) [RHEA:18457]
  Cofactors: Mg(2+), Mn(2+)
  Evidence for the pathway: by sequence model

Sub-pathway: 5-amino-6-(D-ribitylamino)uracil from GTP
Step 1 of 4: GTP cyclohydrolase-2, gene ribA (HS_1043), UniProt Q0I4A3, EC 3.5.4.25
  GTP + 4 H2O = 2,5-diamino-6-hydroxy-4-(5-phosphoribosylamino)-pyrimidine + formate + 2 phosphate + 3 H(+) [RHEA:23704]
  Cofactors: Zn(2+)
  Function: Catalyzes the conversion of GTP to 2,5-diamino-6-ribosylamino-4(3H)-pyrimidinone 5'-phosphate (DARP), formate and pyrophosphate.
  Evidence for the pathway: by sequence model

Sub-pathway: riboflavin from 2-hydroxy-3-oxobutyl phosphate and 5-amino-6-(D-ribitylamino)uracil
Step 1 of 2: 6,7-dimethyl-8-ribityllumazine synthase, gene ribH (HS_0830), UniProt Q0I3N6, EC 2.5.1.78
  (2S)-2-hydroxy-3-oxobutyl phosphate + 5-amino-6-(D-ribitylamino)uracil = 6,7-dimethyl-8-(1-D-ribityl)lumazine + phosphate + 2 H2O + H(+) [RHEA:26152]
  Evidence for the pathway: by sequence model
